Dicamba
Gobiocypris rarus, Comparative Toxicogenomics Database, MeSH D003996

Dicamba results in decreased expression of mRNA:
- CYP19A1, STAR (PMID 24420721)

Dicamba results in increased expression of mRNA:
- CYP17 (PMID 24420721)
